EC 3.5.4.14: deoxycytidine deaminase (BRENDA)
Class: Hydrolases > Acting on carbon-nitrogen bonds, other than peptide bonds > In cyclic amidines
transferred. Now EC 3.5.4.5

Function:
- mechanistic studies on ssDNA scanning enzymes, investigation of ssDNA scanning and motif-targeting mechanisms for APOBEC3G cytidine deaminase using single molecule Förster resonance energy transfer, overview; Homo sapiens [Senavirathne 2012]
- physiological function (APOBEC3G is a single-stranded DNA cytosine deaminase that eliminates HIV-1 infectivity by converting C to U in numerous small target motifs on the minus viral cDNA. APOBEC3G cytidine deaminase deaminates linear ssDNA in vitro with pronounced spatial asymmetry favoring the 3' to 5' direction. A similar polarity observed in vivo is believed responsible for initiating localized C to T mutational gradients that inactivate the virus); Homo sapiens [Senavirathne 2012]

References:
[Senavirathne 2012] Senavirathne, G.; Jaszczur, M.; Auerbach, P.A.; Upton, T.G.; Chelico, L.; Goodman, M.F.; Rueda, D. Single-stranded DNA scanning and deamination by APOBEC3G cytidine deaminase at single molecule resolution (2012), J. Biol. Chem., 287, 15826-15835.